Olfr777 (MGI:MGI:3030611)
GO-CAM causal activity model. Organism: Mus musculus.

Annotated activities:
- Or6c207 acts causally upstream of or within sensory perception of smell [PMID 14611657]
- Or6c207 acts causally upstream of or within G protein-coupled receptor signaling pathway [PMID 14611657]
- Or6c207 has olfactory receptor activity [PMID 14611657]
Other statements:
- Or6c207 (located in membrane) [PMID 14611657]